CD2BP2 (CD2 (cytoplasmic tail) binding protein 2)
Signalling relations curated in SPIKE. Organism: Homo sapiens.

- Member of: Spliceosomal E Complex (complex); Spliceosomal active C complex with lariat containi (complex)
- Interacts with: NEDD4 [PMID 15105431]; RBM12 [PMID 16000308]; DDX23 (Y2H) [PMID 17145710, 17353931]; SF3B4 [PMID 15105431]; SFPQ [PMID 15105431]; PRPF6 (Y2H) [PMID 15840814, 17145710, 17353931]; SNRPG (Y2H) [PMID 17145710, 17353931]; SNRPF (Y2H) [PMID 17145710, 17353931]; SNRPN [PMID 15105431]; SNRNP40 (Y2H) [PMID 17145710, 17353931]; SNRPA [PMID 15105431]; SNRPB [PMID 15105431]; P4HB (Y2H) [PMID 17145710, 17353931]; SYNJ1 [PMID 15105431]; PSMF1 (Y2H) [PMID 16000308]; MAGED1 [PMID 16000308]; SNRNP200 (Y2H) [PMID 17145710, 17353931]; TXNL4A [PMID 15840814]; RAD54B (IP) [PMID 17353931]; PRPSAP1 (Y2H) [PMID 17145710, 17353931]; CRB1 (Y2H) [PMID 17145710]; SF3A2 [PMID 17332742]; WBP11 (Y2H) [PMID 16000308]; NUDT21 (Y2H) [PMID 17145710, 17353931]; PRPF8 (Y2H) [PMID 17145710, 17353931]
- Interacts with: KHK (Y2H) [PMID 17145710, 17353931]; KHDRBS1 [PMID 15105431]; EIF4A2 (IP) [PMID 17353931]; EWSR1 (Y2H) [PMID 17145710, 17353931]; CD2 (IP) [PMID 9741631, 16189514]; SF1 [PMID 15105431]; PUF60 (IP) [PMID 17353931]; DCD (Y2H) [PMID 17145710, 17353931]; RBL1 (Y2H) [PMID 17145710]; USP39 (Y2H) [PMID 17145710]; EFTUD2 (Y2H) [PMID 17145710, 17353931]; AKNA [PMID 16000308]